Text mining of the figure suggests these Homo sapiens genes: WNT5A, WNT3A, SFRP2, WNT1, CTNNB1, SFRP4, SFRP1

Caption: Wnt-dependent interactions between cardiac myocytes and cardiac fibroblasts after acute myocardial infarction. Wnt signalling regulating cardiac fibroblast and myocyte repair response. Sfrp2 and Wnt1 expressed by cardiac fibroblasts promote fibrosis. Wnt3a decreases cardiac progenitor self renewal, and Wnt5a activates expression of pro-inflammatory cytokines from macrophages. Antagonism of Wnt3a and Wnt5a by small molecule pyrvinium inhibits fibrosis. SFRPs when injected or overexpressed globally appear to be cardioprotective and anti-fibrotic. Similarly, myocyte-specific loss of β-catenin is cardioprotective. These observations support a pro-fibrotic role of Wnts in cardiac repair. Red bars indicate inhibition of pathway.
Paper: Cell–cell interaction in the heart via Wnt/β-catenin pathway after cardiac injury. Arjun Deb. Cardiovasc Res. 2014 May 1;102(2):214-223. PMC3989450, Figure 3
Pathway figure: Wnt-dependent interactions between cardiac myocytes and cardiac fibroblasts after acute myocardial infarction
